Selenocysteinyl-tRNA(Sec) biosynthesis in Haemophilus influenzae (strain PittEE)

Class: Aminoacyl-tRNA biosynthesis

Sub-pathway: L-seryl-tRNA(Sec) from L-serine and tRNA(Sec)
Step 1 of 1: Serine--tRNA ligase, gene serS (CGSHiEE_02725), UniProt A5UB32, EC 6.1.1.11
  tRNA(Ser) + L-serine + ATP = L-seryl-tRNA(Ser) + AMP + diphosphate + H(+) [RHEA:12292]
  tRNA(Sec) + L-serine + ATP = L-seryl-tRNA(Sec) + AMP + diphosphate + H(+) [RHEA:42580]
  Location: Cytoplasm
  Function: Catalyzes the attachment of serine to tRNA(Ser). Is also able to aminoacylate tRNA(Sec) with serine, to form the misacylated tRNA L-seryl-tRNA(Sec), which will be further converted into selenocysteinyl-tRNA(Sec).
  Evidence for the pathway: by sequence model

Sub-pathway: selenocysteinyl-tRNA(Sec) from L-seryl-tRNA(Sec) (bacterial route)
Step 1 of 1: L-seryl-tRNA(Sec) selenium transferase, gene selA (CGSHiEE_08600), UniProt A5UE18, EC 2.9.1.1
  L-seryl-tRNA(Sec) + selenophosphate + H(+) = L-selenocysteinyl-tRNA(Sec) + phosphate [RHEA:22728]
  Cofactors: pyridoxal 5'-phosphate
  Location: Cytoplasm
  Evidence for the pathway: by sequence model
